carnitine
Metabolism Regulation Maps. Organism: Homo sapiens.

Reactions and influences:
- 2xPKA-R:2xPKA-C + cAMP => 2xPKA-R:cAMP:2xPKA-C
- 2xPKA-R:cAMP:2xPKA-C => PKA-C + 2xPKA-R:cAMP
- PKA-C => PKA-C [NUCLEUS]
- LKB1 [NUCLEUS] => LKB1 {phosphorylated} [NUCLEUS] (catalysed by PKA-C [NUCLEUS])
- LKB1 {phosphorylated} [NUCLEUS] => LKB1 {phosphorylated}
- LKB1 {phosphorylated} + STRAD + MO25 => MO25:STRAD:LKB1 {phosphorylated}
- AMPKbeta:AMPKalpha:AMPKgamma => AMPKbeta:AMPKalpha {phosphorylated}:AMPKgamma (catalysed by MO25:STRAD:LKB1 {phosphorylated}; stimulated by AMP)
- ACACB => ACACB {phosphorylated} (catalysed by AMPKbeta:AMPKalpha {phosphorylated}:AMPKgamma; stimulated by AMP)
- acetyl-CoA => malonyl-CoA (catalysed by ACACB)
- CPT1 + malonyl-CoA => CPT1:malonyl-CoA
- acyl-CoA [MITOCHONDRION] + L-carnitine [MITOCHONDRION] => acyl-L-carnitine [MITOCHONDRION] (catalysed by CPT1 [MITOCHONDRION])
- CPT1 [MITOCHONDRION] => CPT1

Genes: CPT1A, CPT1B, PRKAB1, PRKAB2, PRKAA1, PRKAA2, PRKAG1, PRKAG2, PRKAG3, CAB39, CAB39L, STRADA, STRADB, STK11, PRKAR1A, PRKAR1B, PRKAR2A, PRKAR2B, PRKACA, PRKACB, PRKACG, ACACB

Small molecules and drugs: malonyl-CoA, cAMP, acetyl-CoA, AMP, L-carnitine, acyl-L-carnitine, acyl-CoA